Candidate Homo sapiens genes, from OCR of the figure and alias matching: MOS

Caption: Proposed biosynthetic pathway for momilactones in rice. Both syn-pimara-7,15-dine and ent-kaurene, the key intermediates for momilactone and gibberellin, respectively, are synthesized from geranylgeranyl diphosphate (GGDP) by sequential enzymatic reactions of type B and type A cyclases. In mosses and liverworts, cyclic diterpenes, such as ent-kaurene, are constructed by a bifunctional cyclase with type B and A activity in a single polypeptide.
Paper: HpDTC1, a Stress-Inducible Bifunctional Diterpene Cyclase Involved in Momilactone Biosynthesis, Functions in Chemical Defence in the Moss Hypnum plumaeforme. Kazunori Okada, et al. Sci Rep. 2016;6:25316. PMC4853780, Figure 1
Pathway figure: HpDTC1, a Stress-Inducible Bifunctional Diterpene Cyclase Involved in Momilactone Biosynthesis, Functions in Chemical Defence in the Moss Hypnum plumaeforme
